MNXR154182: reaction in the MetaNetX namespace

Reaction: Acetyl acyl-carrier protein + CoA = Holo[acp] + acetyl-CoA
Not balanced or not checked.
Compounds:
- Acetyl acyl-carrier protein (MNXM1092500; biggM:acacp)
- CoA (MNXM727276; chebi:57287), C21H32N7O16P3S, charge -4, SMILES CC(C)(COP(=O)([O-])OP(=O)([O-])OC[C@H]1O[C@@H](N2C=NC3=C2N=CN=C3N)[C@H](O)[C@@H]1OP(=O)([O-])[O-])[C@@H](O)C(=O)NCCC(=O)NCCS
- Holo[acp] (MNXM1093092; biggM:hacp)
- acetyl-CoA (MNXM1104266; chebi:57288), C23H34N7O17P3S, charge -4, SMILES CC(=O)SCCNC(=O)CCNC(=O)[C@H](O)C(C)(C)COP(=O)([O-])OP(=O)([O-])OC[C@H]1O[C@@H](N2C=NC3=C2N=CN=C3N)[C@H](O)[C@@H]1OP(=O)([O-])[O-]

The same reaction in each source database:
- BiGG ACAPS: Coenzyme A + Acetyl acyl-carrier protein = Acetyl-CoA + Holo[acp]
